Toll Like Receptor 3 (TLR3) Cascade

Organism: Homo sapiens
Source: Reactome R-HSA-168164; GO: toll-like receptor 3 signaling pathway (GO:0034138)

Toll-like receptor 3 (TLR3) as was shown for mammals is expressed in various tissues and cells, including myeloid dendritic cells, macrophages, respiratory and intestinal epithelium, neurons and microglial cells to induce antiviral and inflammatory responses of the innate immunity in combating viral infections.
TLR3 recognizes dsRNA in the endosome and that triggers the receptor dimerization. TLR3 recruits the adaptor TRIF (TICAM1), leading to the activation of NF-kappa-B and the production of type I interferons (IFNs). dsRNA-stimulated phosphorylation of two specific TLR3 tyrosine residues (Tyr759 and Tyr858) is essential for initiating TLR3 signaling pathways.
PMID: 19627256, 18202435, 15733829, 15031527

Parent pathway: Toll-like Receptor Cascades
Child pathways:
- TICAM1,TRAF6-dependent induction of TAK1 complex
- TICAM1-dependent activation of IRF3/IRF7
- TLR3-mediated TICAM1-dependent programmed cell death
- MAP kinase activation
- TAK1-dependent IKK and NF-kappa-B activation
- TICAM1, RIP1-mediated IKK complex recruitment

Steps in order:

Step 1. Viral dsRNA binds the Toll-Like Receptor 3 (TLR3)
TLR3 ligand [endosome lumen] + 2 TLR3 [endosome membrane] -> viral dsRNA :TLR3 [endosome membrane]
Viral dsRNA triggers an antiviral pathway mediated by toll like receptor 3. TLR3 dimerization occurs upon ligand binding to positively charged residues on the ectodomain termini of TLR3 which are responsible for the interaction with sugar-phosphate groups of dsRNA.
Where:
  TLR3 ligand = any of Rotavirus dsRNA, HSV1 dsRNA intermediate form, HCV dsRNA intermediate form, HBV dsRNA intermediate form, FLUAV dsRNA Stranded
  viral dsRNA :TLR3 = complex of TLR3 ligand, 2 TLR3
PMID: 18420935, 11607032
Next: step 2

Step 2. Viral dsRNA:TLR3 recruits TRIF (TICAM1)
2 TICAM1 [cytosol] + viral dsRNA :TLR3 [endosome membrane] -> viral dsRNA:TLR3:TRIF [endosome membrane]
TIR-domain-containing adaptor inducing interferon-beta (TRIF or TICAM1) was shown to play an essential role in TLR3 signaling. All poly(I:C)-induced pathways leading to NFkB and IRF3 activation were abolished in TRIF-/- mice [Yamamoto et al. 2003].
Where:
  viral dsRNA:TLR3:TRIF = complex of 2 TICAM1, viral dsRNA :TLR3
PMID: 14517278, 12855817, 12539043
Next: step 3
Leads on, in another pathway, to: Activated TLR4:TICAM1 recruits TRAF6 (in TRAF6-mediated induction of TAK1 complex within TLR4 complex); Viral dsRNA:TLR3:TRIF complex recruits RIP1 (in TICAM1, RIP1-mediated IKK complex recruitment); Viral dsRNA:TLR3:TICAM1 complex recruits TRAF6 (in TICAM1,TRAF6-dependent induction of TAK1 complex); TRAF3 binds to TRIF:activated TLR3 complex (in TICAM1-dependent activation of IRF3/IRF7)

Step 3. SARM binds viral dsRNA:TLR3:TICAM1
SARM-1 (SARM1) [cytosol] + viral dsRNA:TLR3:TRIF [endosome membrane] -> SARM:TICAM1:activated TLR3 [endosome membrane]
SARM (sterile alpha-and armadillo-motif-containing protein) is a TIR-domain-containing adaptor, which functions as a negative regulator of TRIF (TICAM1)-dependent Toll-like receptor signaling in humans. A pairwise yeast two-hybrid assay demonstrated that SARM is capable of binding directly to TICAM1 (Carty M et al. 2006). GST pulldown studies suggest that protein-protein interactions occur between the TIR domains of SARM and TICAM1 (Carlsson E et al. 2016). The complex of TICAM1:SARM is thought to inhibit downstream TRIF signaling by preventing the recruitment of TRIF effector proteins (Carty M et al. 2006).
SARM expression was shown to inhibit poly(I:C)-induced TICAM1-dependent NFkappaB activaion, RANTES production and IRF activation in human embryonic kidney HEK293 cells (Carty M et al. 2006). Moreover, suppression of endogenous SARM expression by siRNA led to enhanced TLR3- and TLR4-dependent gene induction in both transformed HEK293 and primary PBMC cells (Carty M et al. 2006), Thus, SARM associates with TICAM1 via its TIR and sterile-alpha motif (SAM) domains to block the induction of proinflammatory genes downstream TLR3.
Where:
  SARM:TICAM1:activated TLR3 = complex of SARM-1 (SARM1), viral dsRNA:TLR3:TRIF
PMID: 26592460, 16964262

Participating genes (sub-pathways included) (105): AGER, ALPK1, APP, ATF1, ATF2, BIRC2, BIRC3, BTRC, CASP8, CHUK, CREB1, CUL1, DUSP3, DUSP4, DUSP6, DUSP7, ELK1, FADD, FBXW11, FOS, HMGB1, IKBIP, IKBKB, IKBKE, IKBKG, IRAK1, IRAK2, IRF3, IRF7, JUN, LRRC14, MAP2K1, MAP2K3, MAP2K4, MAP2K6, MAP2K7, MAP3K7, MAP3K8, MAPK1, MAPK10, MAPK11, MAPK14, MAPK3, MAPK7, MAPK8, MAPK9, MAPKAPK2, MAPKAPK3, MEF2A, MEF2C, N4BP1, NFKB1, NFKB2, NFKBIA, NFKBIB, NKIRAS1, NKIRAS2, NLRC5, NLRX1, NOD1, NOD2, OPTN, PPP2CA, PPP2CB, PPP2R1A, PPP2R1B, PPP2R5D, RELA, RIPK1, RIPK2, RIPK3, RPS27A, RPS6KA1, RPS6KA2, RPS6KA3, RPS6KA5, S100A12, S100B, SAA1, SARM1, SKP1, TAB1, TAB2, TAB3, TANK, TBK1, TICAM1, TIFA, TLR3, TNIP2, TP53, TRAF2, TRAF3, TRAF6, UBA52, UBB, UBC, UBE2D1, UBE2D2, UBE2D3, UBE2N, UBE2V1, USP14, USP18, VRK3
Severe acute respiratory syndrome coronavirus 2 genes: N